Reaction: Unknown + 4-(2-aminophenyl)-2,4-dioxobutanoate = 2-oxohexanoate + L-kynurenine
Not balanced or not checked.
Compounds:
- Unknown (MNXM1104963; sabiorkM:7)
- 4-(2-aminophenyl)-2,4-dioxobutanoate (MNXM466; chebi:58147), C10H8NO4, charge -1, SMILES NC1=C(C(=O)CC(=O)C(=O)[O-])C=CC=C1
- 2-oxohexanoate (MNXM3161; chebi:35177), C6H9O3, charge -1, SMILES CCCCC(=O)C(=O)[O-]
- L-kynurenine (MNXM733142; chebi:57959), C10H12N2O3, charge 0, SMILES NC1=CC=CC=C1C(=O)C[C@H]([NH3+])C(=O)[O-]

The same reaction in each source database:
- SABIO-RK: 2-Oxohexanoate + L-Kynurenine = Unknown + 4-(2-Aminophenyl)-2,4-dioxobutanoate

Names: kynurenine--oxoglutarate transaminase
EC numbers: 2.6.1.7 (kynurenine--oxoglutarate transaminase)
Source identifiers: SABIO-RK 13953
MetaNetX MNXR132491
